Glycolysis / Gluconeogenesis;Valine, leucine and isoleucine degradation in Chlamydomonas reinhardtii
Subsystem of iRC1080, a genome-scale metabolic model of Chlamydomonas reinhardtii. It holds 1 reaction and 1 gene.

1. Glycine cleavage complex  lipoamide   mitochondrial, EC 1.8.1.4
   Dihydrolipoamide C8H17NOS2 + NAD+ <=> H+ + Lipoamide C8H15NOS2 + NADH  (mitochondria)
   Genes: CRv4_Au5_s31_g11386_t1